Pathway figure: Caveolin-1, a master regulator of cellular senescence
Paper: Caveolin-1, a master regulator of cellular senescence. Daniela Volonte, et al. Cancer Metastasis Rev. ;39(2):397-414. PMC7890422, F1
Text mining of the figure suggests these Homo sapiens genes: SP1, CAV1, EGFR, MDM2, SIRT1, HMGB1, IGF1, RHO

Caption: Molecular mechanisms underlying caveolin-1-mediated cellular senescence. Oxidative stress activates the caveolin-1 gene promoter in a p38 MAPK-Sp1-dependent mechanism and upregulates caveolin-1 expression. Oncogenic K-Ras, oxLDL, bleomycin, high levels of glucose, HMGB1, the insulin/IGF-1 pathway, and downregulation of PTP1B induce senescence through caveolin-1-mediated signaling. Upregulation of caveolin-1 promotes cellular senescence by activating the p53/p21Waf1/Cip1pathway. Activation of p53 occurs through multiple mechanisms: (1) sequestration of Mdm2 into caveolar membranes, away from p53, prevents the Mdm2-dependent degradation of p53, which stabilizes p53 expression; (2) sequestration of PP2A-C into caveolar membranes activates ATM, which in turns phosphorylates and activates p53; (3) the interaction of caveolin-1 with Sirt1 inhibits Sirt1 activity leading to increased acetylation/activation of p53; (4) inhibition of EGF-R by caveolin-1 has been linked to activation of p53; (5) inhibition of Nrf2, TrxR1, and MTH1, through direct interaction with caveolin-1, and activation of NOX2 p47phox activate p53 through ROS production. PTRF can also promote senescence through activation of p53. Finally, activation of FAK and Rho GTPases by caveolin-1 promotes morphological changes that are typical of senescent cells
